Regulon: L10_leader regulon
Species: Thermus thermophilus HB27
Database: RegPrecise 3
Biological process: Ribosome biogenesis
Regulator family: RF00557
Regulog: L10_leader - Deinococcus-Thermus
Regulator type: RNA regulatory element
Size: 2 genes in 1 operons
Method: comparative genomics reconstruction; positions are relative to the first gene's start codon

Regulated operons:
Operon rplJ-rplL
  Element: GCCAAAGACAGCGGG... at -123 (score 21.5)
  rplJ (TTC1777): LSU ribosomal protein L10p (P0)
  rplL (TTC1776): LSU ribosomal protein L7/L12 (P1/P2)
